hsa-miR-4697-5p
Homo sapiens, miRTarBase

Content: experimentally tested microRNA to target interactions; genes are those of the organism named

Weak evidence from HITS-CLIP, PMID 19536157 (3):
ELOF1 MAPK8IP2 NPBWR1

Weak evidence from HITS-CLIP, PMID 23313552 (1):
- ATP6AP1 (ATPase H+ transporting accessory protein 1)

Weak evidence from HITS-CLIP, PMID 23824327 (6):
ARHGAP18, ARPC1B, FAM151B, LYRM4, PCDHB2, SHISA2

Weak evidence from HITS-CLIP, PMID 28735896 (2):
ANKLE1, MRNIP

Weak evidence from PAR-CLIP, PMID 20371350 (4):
CCDC71L CERS1 ONECUT3 RUNX3

Weak evidence from PAR-CLIP, PMID 21572407 (3):
- ENTPD5 (ectonucleoside triphosphate diphosphohydrolase 5)
- EVI5L (ecotropic viral integration site 5 like)
- TJAP1 (tight junction associated protein 1)

Weak evidence from PAR-CLIP, PMID 22012620 (3):
ARGFX BCL7A SIGLEC12

Weak evidence from PAR-CLIP, PMID 22100165 (1):
- CBARP (CACN subunit beta associated regulatory protein)

Weak evidence from PAR-CLIP, PMID 23446348 (2):
- ATG2A (autophagy related 2A)
- RRP7A (ribosomal RNA processing 7 homolog A)

Weak evidence from PAR-CLIP, PMID 23592263 (41):
- BARHL1 (BarH like homeobox 1)
- CALR (calreticulin)
- COX10 (cytochrome c oxidase assembly factor heme A:farnesyltransferase COX10)
- CS (citrate synthase)
- DDX39B (DExD-box helicase 39B)
- EIF1 (eukaryotic translation initiation factor 1)
- EIF5AL1 (eukaryotic translation initiation factor 5A like 1)
- FARSA (phenylalanyl-tRNA synthetase subunit alpha)
- FEM1A (fem-1 homolog A)
- FXYD1 (FXYD domain containing ion transport regulator 1)
- GNB2 (G protein subunit beta 2)
- GPAT4 (glycerol-3-phosphate acyltransferase 4)
- H2AX (H2A.X variant histone)
- HDGF (heparin binding growth factor)
- MEN1 (menin 1)
- MIB2 (MIB E3 ubiquitin protein ligase 2)
- MIDN (midnolin)
- MSI1 (musashi RNA binding protein 1)
- MSN (moesin)
- MYH11 (myosin heavy chain 11)
- NACC1 (nucleus accumbens associated 1)
- NEUROD2 (neuronal differentiation 2)
- NFIX (nuclear factor I X)
- PAX2 (paired box 2)
- QSOX2 (quiescin sulfhydryl oxidase 2)
- RAB11B (RAB11B, member RAS oncogene family)
- RASD1 (ras related dexamethasone induced 1)
- RXRB (retinoid X receptor beta)
- SIK1 (salt inducible kinase 1)
- SIX5 (SIX homeobox 5)
- SLC12A5 (solute carrier family 12 member 5)
- STEAP3 (STEAP3 metalloreductase)
- STMN3 (stathmin 3)
- TACC3 (transforming acidic coiled-coil containing protein 3)
- TBC1D28 (TBC1 domain family member 28)
- THSD4 (thrombospondin type 1 domain containing 4)
- TXLNA (taxilin alpha)
- VGF (VGF nerve growth factor inducible)
- VPS51 (VPS51 subunit of GARP complex)
- WSCD1 (WSC domain sialate O sulfotransferase 1)
- WWP2 (WW domain containing E3 ubiquitin protein ligase 2)

Weak evidence from PAR-CLIP, PMID 24398324 (2):
- SLC10A7 (solute carrier family 10 member 7)
- ZNF385A (zinc finger protein 385A)

Weak evidence from PAR-CLIP, PMID 26701625 (30):
- ACVRL1 (activin A receptor like type 1)
- CALM3 (calmodulin 3)
- CBX6 (chromobox 6)
- CDKN1A (cyclin dependent kinase inhibitor 1A)
- CLU (clusterin)
- CTXN1 (cortexin 1)
- DGCR8 (DGCR8 microprocessor complex subunit)
- EFNB1 (ephrin B1)
- FBRS (fibrosin)
- GMEB2 (glucocorticoid modulatory element binding protein 2)
- GNAI2 (G protein subunit alpha i2)
- HS6ST1 (heparan sulfate 6-O-sulfotransferase 1)
- LSP1 (lymphocyte specific protein 1)
- MAP1S (microtubule associated protein 1S)
- MRPL44 (mitochondrial ribosomal protein L44)
- NACC2 (NACC family member 2)
- NCKAP5L (NCK associated protein 5 like)
- NDRG1 (N-myc downstream regulated 1)
- POLR2F (RNA polymerase II, I and III subunit F)
- PRSS8 (serine protease 8)
- RPL28 (ribosomal protein L28)
- SARS1 (seryl-tRNA synthetase 1)
- SBF1 (SET binding factor 1)
- SLC7A5 (solute carrier family 7 member 5)
- SMOX (spermine oxidase)
- SPATA2 (spermatogenesis associated 2)
- STX1A (syntaxin 1A)
- TFAP4 (transcription factor AP-4)
- WDR45B (WD repeat domain 45B)
- ZC3H7B (zinc finger CCCH-type containing 7B)

Weak evidence from PAR-CLIP, PMID 27292025 (6):
- SALL4 (spalt like transcription factor 4)
- POGLUT3 (protein O-glucosyltransferase 3)
- G6PC3 (glucose-6-phosphatase catalytic subunit 3)
- GDE1 (glycerophosphodiester phosphodiesterase 1)
- ERCC1 (ERCC excision repair 1, endonuclease non-catalytic subunit)
- SLC10A3 (solute carrier family 10 member 3)
